RBM22P2 (Homo sapiens): relations recorded in Comparative Toxicogenomics Database

RBM22P2 is affected by sodium arsenite [PMID 34032870].